OptFlux repository model iVW583: Phenylalanine metabolism
Organism: an organism that the file does not name
13 reactions and 13 genes.

reaction | equation | compartment | EC | gene rule | PMID
888: amidase | PAD => NH3 + PAC | cytoplasm | 3.5.1.4 | Contig854.orf3 | -
889: amidase | PAD => NH3 + PAC | cytoplasm | 3.5.1.4 | Contig1605.orf1 | -
890: amidase | PAD => NH3 + PAC | cytoplasm | 3.5.1.4 | Contig1757.orf2 | -
891: amidase | PAD => NH3 + PAC | cytoplasm | 3.5.1.4 | Contig1952.orf8 | -
892: amidase | PAD => NH3 + PAC | cytoplasm | 3.5.1.4 | Contig2004.orf5 | -
893: amidase | PAD => NH3 + PAC | cytoplasm | 3.5.1.4 | Contig2025.orf2 | -
894: amidase | PAD => NH3 + PAC | cytoplasm | 3.5.1.4 | Contig2055.orf3 | -
895: amidase | PAD => NH3 + PAC | cytoplasm | 3.5.1.4 | Contig2065.orf11 | -
896: amidase | PAD => NH3 + PAC | cytoplasm | 3.5.1.4 | Contig2133.orf29 | -
897: amidase | PAD => NH3 + PAC | cytoplasm | 3.5.1.4 | Contig2149.orf2 | -
898: aspartate transaminase | AKG + PHE <=> GLU + PHPYR | cytoplasm | 2.6.1.1 | Contig1912.orf5 | -
899: aspartate transaminase | AKG + PHE <=> GLU + PHPYR | cytoplasm | 2.6.1.1 | Contig945.orf2 | -
900: aspartate transaminase | AKG + PHE <=> GLU + PHPYR | cytoplasm | 2.6.1.1 | Contig1154.orf1 | -

Genes: Contig854.orf3, Contig1605.orf1, Contig1757.orf2, Contig1952.orf8, Contig2004.orf5, Contig2025.orf2, Contig2055.orf3, Contig2065.orf11, Contig2133.orf29, Contig2149.orf2, Contig1912.orf5, Contig945.orf2, Contig1154.orf1